MNXR151193: UDP-L-rhamnose:NADP+ 4-oxidoreductase

Reaction: UDP-beta-L-rhamnose + NADP(+) = H(+) + UDP-4-dehydro-beta-L-rhamnose + NADPH
Mass and charge balanced.
Compounds:
- UDP-beta-L-rhamnose (MNXM1104675; chebi:83836), C15H22N2O16P2, charge -2, SMILES C[C@@H]1O[C@H](OP(=O)([O-])OP(=O)([O-])OC[C@H]2O[C@@H](N3C=CC(=O)NC3=O)[C@H](O)[C@@H]2O)[C@H](O)[C@H](O)[C@H]1O
- NADP(+) (MNXM5; chebi:58349), C21H25N7O17P3, charge -3, SMILES NC(=O)C1=CC=C[N+]([C@@H]2O[C@H](COP(=O)([O-])OP(=O)([O-])OC[C@H]3O[C@@H](N4C=NC5=C4N=CN=C5N)[C@H](OP(=O)([O-])[O-])[C@@H]3O)[C@@H](O)[C@H]2O)=C1
- H(+) (MNXM1; mnx:PROTON), H, charge 1, SMILES [H+]
- UDP-4-dehydro-beta-L-rhamnose (MNXM731133; chebi:141069), C15H20N2O16P2, charge -2, SMILES C[C@@H]1O[C@H](OP(=O)([O-])OP(=O)([O-])OC[C@H]2O[C@@H](N3C=CC(=O)NC3=O)[C@H](O)[C@@H]2O)[C@H](O)[C@H](O)C1=O
- NADPH (MNXM738702; chebi:57783), C21H26N7O17P3, charge -4, SMILES NC(=O)C1=CN([C@@H]2O[C@H](COP(=O)([O-])OP(=O)([O-])OC[C@H]3O[C@@H](N4C=NC5=C4N=CN=C5N)[C@H](OP(=O)([O-])[O-])[C@@H]3O)[C@@H](O)[C@H]2O)C=CC1
EC numbers: 1.1.1; 1.1.1.-

The same reaction in each source database:
- KEGG R08705 (UDP-L-rhamnose:NADP+ 4-oxidoreductase): UDP-4-keto-rhamnose + NADPH + H+ <=> UDP-L-rhamnose + NADP+
- MetaCyc RXN-10740 (UDP-4-keto-rhamnose-4-keto-reductase): UDP-beta-L-rhamnose + NADP+ <= UDP-4-dehydro-beta-L-rhamnose + NADPH + H+
- Rhea 56892: UDP-4-dehydro-beta-L-rhamnose + NADPH + H(+) = UDP-beta-L-rhamnose + NADP(+)
- ModelSEED rxn13972 (UDP-L-rhamnose:NADP+ 4-oxidoreductase; R08705; UDP-4-keto-rhamnose-4-keto-reductase; UDP-4-keto-rhamnose-4-keto-reductase activity): NADPH + H+ + UDP-4-keto-rhamnose = NADP + UDP-L-rhamnose
